Candidate Homo sapiens genes, from OCR of the figure and alias matching: BCR, CD19, IRS1, RAC1, PTEN, NOG, PROC, BAD, RHEB, BRCA1, RBL2, FAR1, MYB, GAL

Caption: PI3K-Akt signaling pathway (KEGG: 04151) pathway genes showing gene regulation based on EA vs. AA prostate DE analysis (EA is control, AA is test). RED: upregulated, BLUE: downregulated.
Paper: A Systems Approach to Interrogate Gene Expression Patterns in African American Men Presenting with Clinically Localized Prostate Cancer. Gary Hardiman, et al. Cancers (Basel). 2021 Oct;13(20):5143. PMC8533960, F3
Pathway figure: Systems Approach to Interrogate Gene Expression Patterns in African American Men Presenting with Clinically Localized Prostate Cancer
